An enzyme

[Reaction]
  S-adenosyl-L-methionine + salicylate = S-adenosyl-L-homocysteine + methyl salicylate

[Reactions in KEGG]
  S-Adenosyl-L-methionine + Salicylate <=> S-Adenosyl-L-homocysteine + Methyl salicylate (R10448)

[Substrates]
  S-adenosyl-L-methionine; salicylate

[Products]
  S-adenosyl-L-homocysteine; methyl salicylate

Name of this enzyme: salicylate 1-O-methyltransferase
EC 2.1.1.274
Class: Transferases > Transferring one-carbon groups > Methyltransferases
Systematic name: S-adenosyl-L-methionine:salicylate 1-O-methyltransferase
Also called: SAMT; S-adenosyl-L-methionine:salicylic acid carboxyl methyltransferase; salicylate carboxymethyltransferase

[Comment]
  The enzyme, which is found in flowering plants, also has the activity of EC 2.1.1.273, benzoate O-methyltransferase.

[Orthologs]
  salicylate 1-O-methyltransferase (SAMT, K21483)
  benzoate/salicylate 1-O-methyltransferase (BSMT1, K21484): Arabidopsis BSMT1, NAMT1, AT5G04380, AT5G66430

[History]
  EC 2.1.1.274 created 2013

[References]
  Ross JR et al. S-Adenosyl-L-methionine:salicylic acid carboxyl methyltransferase, an enzyme involved in floral scent production and plant defense, represents a new class of plant methyltransferases. Arch Biochem Biophys 367:9-16 (1999) PMID:10375393
  Negre F et al. Novel S-adenosyl-L-methionine:salicylic acid carboxyl methyltransferase, an enzyme responsible for biosynthesis of methyl salicylate and methyl benzoate, is  not involved in floral scent production in snapdragon flowers. Arch Biochem Biophys 406:261-70 (2002) PMID:12361714
  Chen F et al. An Arabidopsis thaliana gene for methylsalicylate biosynthesis, identified by a biochemical genomics approach, has a role in defense. Plant J 36:577-88 (2003) PMID:14617060
  Zubieta C et al. Structural basis for substrate recognition in the salicylic acid carboxyl methyltransferase family. Plant Cell 15:1704-16 (2003) PMID:12897246
